CREB3L2 (cAMP responsive element binding protein 3-like 2)
Signalling relations curated in SPIKE. Organism: Homo sapiens.

- Interacts with: RND1 (Y2H) [PMID 18255255]; OPRPN (Y2H) [PMID 18255255]; ZNF212 (Y2H) [PMID 18255255]